Organism: Homo sapiens

Regulation collected from pathway and interaction resources:
- Signalling regulators without a cited paper, each activates [this gene product]: CCL17, TNF [Wang]

Intercellular roles and location: ecm, extracellular, ligand, secreted

Target: CCL27
Identifier: Q9Y4X3
Protein name: C-C motif chemokine 27